Curated chemical-gene interactions, Comparative Toxicogenomics Database
Organism: Caenorhabditis elegans

The compound results in decreased activity of protein:
- ACHE (PMID 18569613)

Compound: dicrotophos (MeSH C000944)
